EC 1.1.1.50: 3alpha-hydroxysteroid 3-dehydrogenase (Si-specific)

Reaction catalysed:
- a 3alpha-hydroxysteroid + NAD(+) = a 3-oxosteroid + NADH + H(+)
- a 3alpha-hydroxysteroid + NADP(+) = a 3-oxosteroid + NADPH + H(+)
Other names: 3alpha-HSD; 3alpha-hydroxysteroid 3-dehydrogenase (B-specific); 3alpha-hydroxysteroid dehydrogenase (B-specific); hydroxyprostaglandin dehydrogenase
Comments:
- The enzyme acts on androsterone and other 3alpha-hydroxysteroids and on 9-, 11- and 15-hydroxyprostaglandin.
- Si-specific with respect to NAD(+) or NADP(+) (cf. EC 1.1.1.213).
Class: Oxidoreductases (EC 1.-.-.-) > Acting on the CH-OH group of donors (EC 1.1.-.-) > With NAD(+) or NADP(+) as acceptor (EC 1.1.1.-)
Rhea reactions: a 3alpha-hydroxysteroid + NAD(+) = a 3-oxosteroid + NADH + H(+) (RHEA:34779); a 3alpha-hydroxysteroid + NADP(+) = a 3-oxosteroid + NADPH + H(+) (RHEA:34783)

Swiss-Prot proteins (3 in 3 organisms):
- Comamonas testosteroni (Pseudomonas testosteroni): hsdA (P80702)
- Pseudomonas sp: P80701
- Rattus norvegicus (Rat): Akr1c9 (P23457)
